Ortholog: myo-inositol catabolism protein IolH
KEGG ortholog K06605
Symbol: iolH

## Functional classification
* KEGG Orthology (KO) > Not Included in Pathway or Brite > Unclassified: metabolism > Carbohydrate metabolism

## Genes in model organisms
* Bacillus subtilis subsp. subtilis 168: iolH

## Cross-references
* COG: COG1082
